EC 2.3.1.82: aminoglycoside 6'-N-acetyltransferase (BRENDA) (part 5 of 5)
Reaction: acetyl-CoA + kanamycin-B = CoA + N6'-acetylkanamycin-B

Subunits:
- x * 55000, strain GN315, SDS-PAGE; Serratia marcescens [Meyer 1985]
- x * 57000, SDS-PAGE; Serratia marcescens [Meyer 1985]
- x * 59000, strain 141, SDS-PAGE; Pseudomonas aeruginosa [Meyer 1985]
- x * 75000, SDS-PAGE; Streptomyces kanamyceticus [Meyer 1985]
- dimer; Enterococcus faecium [Draker 2003]
- dimer (2 * 17000, SDS-PAGE); Salmonella enterica [Magnet 2001]
- dimer (2 * 17173, calculation from nucleotide sequence); Salmonella enterica [Magnet 2001]
- dimer (2 * 17184, electrospray ionization mass spectrometry); Salmonella enterica [Magnet 2001]

Molecular weight:
- 17000 Da (2 * 17000, SDS-PAGE); Salmonella enterica [Magnet 2001]
- 17173 Da (2 * 17173, calculation from nucleotide sequence); Salmonella enterica [Magnet 2001]
- 17184 Da (2 * 17184, electrospray ionization mass spectrometry); Salmonella enterica [Magnet 2001]
- 21000 Da (determined by SDS-PAGE and Western Blot analysis); Pseudomonas aeruginosa [Kitao 2009]
- 35000 Da (gel filtration); Salmonella enterica [Magnet 2001]
- 55000 Da (sucrose density gradient centrifugation); Staphylococcus aureus [Martel 1983]
- 55000 Da (x * 55000, strain GN315, SDS-PAGE); Serratia marcescens [Meyer 1985]
- 57000 Da (x * 57000, SDS-PAGE); Serratia marcescens [Meyer 1985]
- 59000 Da (x * 59000, strain 141, SDS-PAGE); Pseudomonas aeruginosa [Meyer 1985]
- 75000 Da (x * 75000, SDS-PAGE); Streptomyces kanamyceticus [Meyer 1985]

pH optimum:
- 5.3 (reaction with tobramycin, gentamicin C1a or neomycin); Moraxella sp. [Le Goffic 1974]
- 5.6 (AAC(6')-Ib); Escherichia coli [Vetting 2008]
- 5.8 (reaction with kanamycin, neomycin, hybrimycin, nebramycin factor 4 and 6); Escherichia coli [Benveniste 1971]
- 6; Escherichia coli, Pseudomonas aeruginosa [Meyer 1985]
- 6.5; Pseudomonas aeruginosa [Meyer 1985]
- 6.5 (reaction with kanamycin, sisomicin, neamine, amikacin); Moraxella sp. [Le Goffic 1974]
- 6.5 (reaction with tobramycin, amikacin or gentamicin); Staphylococcus epidermidis [Culebras 1996]
- 7; Streptomyces kanamyceticus [Meyer 1985]
- 7.4; Streptomyces kanamyceticus [Benveniste 1973]
- 7.5; Serratia marcescens [Meyer 1985]
- 7.5 (activity with netilmicin); Staphylococcus epidermidis [Culebras 1996]
- 7.5 (wild-type AAC(6')-Ie with acetyl-CoA or neamine as variable substrate); Enterococcus sp. [Boehr 2003]
- 7.6; Escherichia coli [Benveniste 1971]
- 8 (activity assay); Mycobacterium tuberculosis [Zaunbrecher 2009]

pH range:
- 5.3-7.6 (pH 5.3: about 50% of maximal activity, pH 7.6: about 20% of maximal activity, kanamycin A); Escherichia coli [Benveniste 1971]

Temperature optimum:
- 22 °C (activity assay at room temperature); Mycobacterium tuberculosis [Zaunbrecher 2009]

Thermal stability:
- GTP, CoA, gentamicin C, neamine protect against thermal inactivation; Staphylococcus aureus [Martel 1983]
- 37 °C (pH 7.4, 10 mM MgCl2, 0.6 mM 2-mercaptoethanol, about 35% loss of activity after 10 min, acetyl-CoA prevents, kanamycin protects slightly); Escherichia coli [Benveniste 1971]
- 42 °C (pH 7.4, 10 mM MgCl2, 0.6 mM 2-mercaptoethanol, about 70% loss of activity after 10 min, acetyl-CoA prevents, kanamycin protects slightly); Escherichia coli [Benveniste 1971]

Stability:
- dialysis in the absence of Mg2+ causes irreversible loss of activity; Escherichia coli [Benveniste 1971]
- GTP, CoA, gentamicin C, neamine protect against thermal inactivation; Staphylococcus aureus [Martel 1983]
- Mg2+ stabilizes; Escherichia coli [Benveniste 1971]

Storage:
- -20°C, several months; Escherichia coli [Benveniste 1971]
- -30°C, stable; Moraxella sp. [Le Goffic 1974]

Crystal structure:
- crystallized with its cofactor coenzyme A in space group C222(1), with unit cell parameters a = 71.5, b = 127.4, c = 76.9 A and one physiologically relevant dimer species per asymmetric unit; Enterococcus faecium [Burk 2005]
- hanging drop vapor diffusion technique, crystal structure of the 6'-N-acetyltransferase type li in complex with acetyl-CoA determined at 2.7 A resolution; Enterococcus faecium [Wybenga-Groot 1999]
- in complex with sisomicin; uncultured bacterium [Xu 2017]
- meta-AAC0020 enzyme mutant Y138A in complex with sisomicin, sitting drop vapor diffusion method, using 20% (w/v) PEG3350, 0.2 M calcium acetate. The apoenzyme is crystallized in a solution containing 4 M sodium formate; uncultured bacterium [Xu 2017]
- recombinant enzyme, vapor diffusion under oil, CoA-ribostamycin ternary complex; Salmonella enterica [Vetting 2004]
- small-angle X-ray scattering analysis shows that the enzyme adopts a rigid conformation in solution, where the N-terminal acetyltransferase domain is fixed to the C-terminal phosphotransferase domain and not loosely tethered. The addition of acetyl-coenzyme A, coenzyme A, GDP, guanosine 5'-[beta,gamma-imido]triphosphate, and combinations thereof to the protein result in only modest changes to the radius of gyration of the enzyme, which are not consistent with any large changes in enzyme structure upon binding. These results imply some selective advantage to the bifunctional enzyme beyond coexpression as a single polypeptide, likely linked to an improvement in enzymatic properties. The rigid structure may contribute to improved electrostatic steering of aminoglycoside substrates toward the two active sites, which may provide such an advantage; Staphylococcus aureus [Caldwell 2012]
- structure of AAC(6')-Ig in complex with tobramycin reveals a large substrate-binding cleft remaining partially unoccupied by the substrate; Acinetobacter haemolyticus [Stogios 2017]
- structure of the kanamycin A complex of AAC(6')-Im. The substrate binds in a shallow positively-charged pocket, with the N6' amino group positioned appropriately for an efficient nucleophilic attack on an acetyl-CoA cofactor. Comparison of fortimicin binding to AAC(6')-Im and AAC(6')-Ie; Escherichia coli [Smith 2017]
- structure of the N-terminal AAC(6')-Ie enzyme as a ternary kanamycin/coenzyme A abortive complex, to 1,3 A resolution. The AAC(6')-Ie enzyme is joined to the APH(2'')-Ia domain by a short, predominantly rigid linker at the N-terminal end of a long alpha-helix. The presence of the intact alpha-helix is essential to the activity of both functionalities of the full-length AAC(6')-Ie-APH(2'')-Ia enzyme. The two aminoglycoside-binding sites on the bifunctional enzyme are widely separated from each other; Staphylococcus warneri [Smith 2014]
- the structure of AAC(6')-Ib is determined in various complexes with donor and acceptor ligands to resolutions greater than 2.2 A; Escherichia coli [Vetting 2008]
- vapor diffusion under oil, crystal structure of the AAC(6')-Iy-CoA-S-monomethyl-N-6'-acetylneamine complex; Salmonella enterica [Magalhaes 2008]

Cloning:
- aac(6')-Ib‘ gene; Pseudomonas fluorescens [Lambert 1994]
- aac(6')-Iz can restore aminoglycoside resistance to tobramycin, netilimicin and sisomicin (four- to eight-fold increase in the MICs) upon Escherichia coli; Stenotrophomonas maltophilia [Li 2003]
- both acetyltransferase domains of the bifunctional enzyme AAC(3)-Ib/AAC(6')-Ib' are cloned; Pseudomonas aeruginosa [Kim 2007]
- cloned into the pET23a(+) vector and overexpression in Escherichia coli conferrs high-level resistance to the usual substrates of aminoglycoside N-acetyltransferase except netilmicin; Pseudomonas aeruginosa [Magnet 2003]
- expressed in Escherichia coli BL21(DE3)-Gold cells; uncultured bacterium [Xu 2017]
- expression in Escherichia coli; Enterococcus faecium, Streptomyces albulus, Staphylococcus aureus, Escherichia coli, Serratia marcescens [Wright 1997, Hamano 2004, Caldwell 2012, Smith 2017, Tada 2016]
- expression in Streptomyces lividans TK21/pANT-S2; Actinomyces sp. [Zhu 1999]
- expression of mutant enzymes F171L and Y80C; Klebsiella pneumoniae [Panaite 1998]
- into the vector pET-28a+ for expression in Escherichia coli BL21DE3 cells; Escherichia coli [Vetting 2008]
- into the vector pET19b; Mycobacterium tuberculosis [Zaunbrecher 2009]
- into the vectors pSTV28 and pQE2, pQE2 is used for expression of the protein in Escherichia coli BL21DE3 pLysS cells; Pseudomonas aeruginosa [Kitao 2009]
- isogenic plasmids pSCH4663 containing aac(6')-Ib gene and pSCHB4105 containing aac(6')-IIa gene, transferred to Escherichia coli DH5alpha; Escherichia coli [Rather 1992]
- Pseudomonas aeruginosa 141, gene transfer via plasmid pBP30 to Escherichia coli Hb101; Escherichia coli, Pseudomonas aeruginosa [Meyer 1985]

Purification:
- both acetyltransferase domains of the bifunctional enzyme AAC(3)-Ib/AAC(6')-Ib' are cloned and purified; Pseudomonas aeruginosa [Kim 2007]
- His-tagged AAC(6')-Isa; Streptomyces albulus [Hamano 2004]
- Ni-NTA column chromatography and Superdex S200 gel filtration; uncultured bacterium [Xu 2017]
- on a His-Bind NiNTA column; Mycobacterium tuberculosis [Zaunbrecher 2009]
- on a Ni-NTA and a Superdex S-75 column, the His6 tag is cleaved using thrombin; Escherichia coli [Vetting 2008]
- partial; Escherichia coli [Benveniste 1971]
- recombinant AAC(6')-Iaf is purified using Ni-nitrilotriacetic acid agarose, native AAC(6')-Iaf from Pseudomonas aeruginosa on an anti-AAC(6')-Iaf-IgG coupled and NHS-activated Sepharose column; Pseudomonas aeruginosa [Kitao 2009]
- strain GN315; Pseudomonas aeruginosa [Meyer 1985]
- unseparable from 2-O-aminoglycoside phosphotransferase by affinity chromatography or sucrose density gradient ultracentrifugation; Staphylococcus aureus [Martel 1983]

Application:
- analysis (apication of the aacA-aphD gene as an efficient marker for plastid transformation. It produces similar numbers of transplastomic lines as the spectinomycin resistance gene aadA. When tethered to plastid expression signals, the aac6-aph2 gene provides sufficiently strong resistance to tobramycin and gentamicin to select plastid transformants in tobacco); Enterococcus faecalis [Tabatabaei 2017]
- medicine (a C-14T mutation in eis confers kanamycin resistance in Mycobacterium tuberculosis); Mycobacterium tuberculosis [Zaunbrecher 2009]
- medicine (aac(6')-Iz is an important contributor to aminoglycoside resistance in clinical strains of Stenotrophomonas maltophilia); Stenotrophomonas maltophilia [Li 2003]
- medicine (aminoglycoside N-6'-acetyltransferases are important determinants of antibiotic resistance); Enterococcus faecium [Gao 2009]
- medicine (isolation of 85 clinical strains of Klebsiella pneumoniae and Escherichia coli that are believed to be aac(6')-Ib positive. Among them, 38 strains are wild-type, the remaining 47 strains harbour the aac(6')-Ib-cr variant that confers resistance against aminoglycoside and fluoroquinolone simultaneously. Of these 47 strains, 19 simultaneously harbor the aac(6')-Ib and aac(6')-Ib-cr gene); Escherichia coli, Klebsiella pneumoniae [Kim 2011]
- medicine (two isolates resistant to fluoroquinolones and beta-lactam antimicrobials show mutations in the quinolone resistance-determining regions of gene GyrA and of ParC as well as carrying a 150 kb plasmid harbouring the quinolone resistance gene qnrA1, the ciprofloxacin-modifying enzyme-encoding gene aac(6')-Ib-cr and genes encoding for extended-spectrum beta-lactamases such as blaSHV and blaCTX-M-3. When this large plasmid is transferred to Escherichia coli by conjugation, the transconjugants show a 10-75fold increase in the minimum inhibitory concentrations of ciprofloxacin and norfloxacin); Vibrio fluvialis [Chowdhury 2011]

Names used:
- 6'-acetyltransferase-Im; Escherichia coli [Smith 2017]
- 6'-N-acetyltransferase type Ib; Acinetobacter baumannii, Klebsiella pneumoniae [Chiem 2018, Tran 2018]
- AAC; uncultured bacterium [Xu 2017]
- aac(3)-Ib/aac(6')-Ib; Pseudomonas aeruginosa [Li 2015]
- AAC(3)-Ib/AAC(6')-Ib' (bifunctional antibiotic-resistance enzyme. Both domains are acetyltransferases. The AAC(3)-Ib domain appears to be highly specific to fortimicin A and gentamicin as substrates, while the AAC(6')-b' domain (EC 2.3.1.82) exhibits a broad substrate spectrum); Pseudomonas aeruginosa [Kim 2007]
- AAC(6'); Enterococcus faecium, uncultured bacterium [Gao 2009, Xu 2017]
- AAC(6')-I; Pseudomonas aeruginosa [Magnet 2003]
- AAC(6')-Iaf; Pseudomonas aeruginosa [Kitao 2009]
- AAC(6')-IaI; Serratia marcescens [Tada 2016]
- AAC(6')-Iaj; Pseudomonas aeruginosa [Tada 2013]
- AAC(6')-Ian; Serratia marcescens [Jin 2015]
- AAC(6')-Ib; Escherichia coli, Acinetobacter baumannii, Klebsiella pneumoniae [Dery 2003, Vetting 2008, Lin 2014, Chiem 2015, Chiem 2018, Tran 2018, Chiem 2016]
- AAC(6')-Ib-cr (bifunctional variant of AAC(6')-Ib); Escherichia coli [Vetting 2008]
- AAC(6')-Ie (aminoglycoside acetyltransferase domain of acetyltransferase-6'-aminoglycoside phosphotransferase-2"); Enterococcus sp. [Boehr 2003]
- AAC(6')-Ie/APH(2")-Ia; Staphylococcus aureus [Caldwell 2012]
- AAC(6')-Ie/APH(2'')-Ia; Enterococcus faecalis [Tabatabaei 2017]
- AAC(6')-Ie/APH(2')-Ia; Staphylococcus aureus [Li 2015]
- AAC(6')-Ig; Acinetobacter haemolyticus [Stogios 2017]
- AAC(6')-Ih; Acinetobacter baumannii [Stogios 2017]
- AAC(6')-Ii; Enterococcus faecium [Draker 2003, Burk 2005, Gao 2008, Gao 2009]
- AAC(6')-Im; Escherichia coli [Smith 2017]
- AAC(6')-Isa; Streptomyces albulus [Hamano 2004]
- AAC(6')-Iy; Salmonella enterica [Vetting 2004]
- AAC(6')-Iz acetyltransferase; Stenotrophomonas maltophilia [Li 2003]
- AAC(6)-Iak; Stenotrophomonas maltophilia [Tada 2014]
- aac(6)-Ib; Escherichia coli, Klebsiella pneumoniae [Kim 2011]
- AAC3-I; uncultured bacterium [Xu 2017]
- aacA-aphD; Staphylococcus warneri, Enterococcus faecalis [Smith 2014, Tabatabaei 2017]
- acetyltransferase-6'-aminoglycoside phosphotransferase-2"; Enterococcus sp. [Boehr 2003]
- aminoglycoside (3) acetyltransferase AAC(3)-Ia; Pseudomonas aeruginosa [Li 2015]
- aminoglycoside 3-N-acetyltransferase/aminoglycoside 6'-N-acetyltransferase fusion protein; Pseudomonas aeruginosa [Li 2015]
- aminoglycoside 6'-acetyltransferase-Ie; Staphylococcus warneri [Smith 2014]
- aminoglycoside 6'-N-acetyltransferase; Pseudomonas aeruginosa, Enterococcus faecium, Streptomyces albulus [Magnet 2003, Draker 2003, Draker 2004, Hamano 2004, Yan 2007, Kitao 2009]
- aminoglycoside 6'-N-acetyltransferase Ib; Salmonella enterica [Casin 2003]
- aminoglycoside 6'-N-acetyltransferase type Ib; Escherichia coli [Dery 2003, Pourreza 2005, Chiem 2016]
- aminoglycoside 6'-N-acetyltransferase type Ii; Enterococcus faecium [Burk 2005]
- aminoglycoside 6-N-acetyltransferase; Salmonella enterica [Magalhaes 2008]
- aminoglycoside acetyltransferase; uncultured bacterium [Xu 2017]
- aminoglycoside acetyltransferase eis; Mycobacterium tuberculosis [Zaunbrecher 2009]
- aminoglycoside acetyltransferase(6')-Ie/aminoglycoside phosphotransferase(2')-Ia; Enterococcus faecalis [Tabatabaei 2017]
- aminoglycoside N(6')-acetyltransferase type 1; Stenotrophomonas maltophilia, Acinetobacter haemolyticus, Acinetobacter baumannii [Tada 2014, Stogios 2017]
- aminoglycoside N-6'-acetyltransferase; Enterococcus faecium [Gao 2008, Gao 2009]
- aminoglycoside N-6'-acetyltransferase Ii; Enterococcus faecium [Gao 2008, Gao 2009]
- aminoglycoside N-acetyltransferase; Escherichia coli, uncultured bacterium [Vetting 2008, Xu 2017]
- ANT(3'')-Ii/AAC(6')-IId; Serratia marcescens [Green 2013]
- ANT(3'')-Ii/AAC(6')-IId (bifunctional enzyme catalyzes adenylation and acetylation of aminoglycoside antibiotics); Serratia marcescens [Kim 2006]
- meta-AAC0020; uncultured bacterium [Xu 2017]

Organism:
- bifucntional aminoglycoside (6') acetyltransferase-Ie/aminoglycoside (2") phosphotransferase-Ia; Staphylococcus aureus [Caldwell 2012]
- serovar typhimurium, bla(PER-1)-carrying plasmid pSTI1; Salmonella enterica [Casin 2003]

References:
[Benveniste 1973] Benveniste, R.; Davies, J. Aminoglycoside antibiotic-inactivating enzymes in actinomycetes similar to those present in clinical isolates of antibiotic-resistant bacteria (1973), Proc. Natl. Acad. Sci. USA, 70, 2276-2280.
[Benveniste 1971] Benveniste, R.; Davies, J. Enzymatic acetylation of aminoglycoside antibiotics by Escherichia coli carrying an R factor (1971), Biochemistry, 10, 1787-1796.
[Le Goffic 1974] Le Goffic, F.; Martel, A. Resistance to aminosides induced by an isoenzyme, kanamycin acetyltransferase (1974), Biochimie, 56, 893-897.
[Meyer 1985] Meyer, J.F.; Wiedemann, B. Characterization of aminoglycoside 6-N-acetyltransferases [AAC(6)] from gram-negative bacteria and Streptomyces kanamyceticus (1985), J. Antimicrob. Chemother., 15, 271-282.
[Martel 1983] Martel, A.; Masson, M.; Moreau, N.; Le Goffic, F. Kinetic studies of aminoglycoside acetyltransferase and phosphotransferase from Staphylococcus aureus RPAL. Relationship between the two activities (1983), Eur. J. Biochem., 133, 515-521.
[Rather 1992] Rather, P.N.; Munayyer, H.; Mann, P.A.; Hare, R.S.; Miller, G.H.; Shaw, K.J. Genetic analysis of bacterial acetyltransferases: identification of amino acids determining the specificities of the aminoglycoside 6-N-acetyltransferase Ib and IIa proteins (1992), J. Bacteriol., 174, 3196-3203.
[Wybenga-Groot 1999] Wybenga-Groot, L.E.; Draker, K.a.; Wright, G.D.; Berghuis, A.M. Crystal structure of an aminoglycoside 6'-N-acetyltransferase: defining the GCN5-related N-acetyltransferase superfamily fold (1999), Structure, 7, 497-507.
[Culebras 1996] Culebras, E.; Martinez, J.L.; Baquero, F.; Perez-Diaz, J.C. pH Modulation of aminoglycoside resistance in Staphylococcus epidermidis harboring 6'-N-aminoglycoside acetyltransferase (1996), J. Antimicrob. Chemother., 37, 881-889.
[Lambert 1994] Lambert, T.; Ploy, M.C.; Courvalin, P. A spontaneous point mutation in the aac(6')-Ib‘ gene results in altered substrate specificity of aminoglycoside 6'-N-acetyltransferase of a Pseudomonas fluorescens strain (1994), FEMS Microbiol. Lett., 115, 297-304.
[Zhu 1999] Zhu, C.B.; Sunada, A.; Ishikawa, J.; Ikeda, Y.; Kondo, S.; Hotta, K. Role of aminoglycoside 6'-acetyltransferase in a novel multiple aminoglycoside resistance of an actinomycete strain No. 8: inactivation of aminoglycosides with 6'-amino group except arbekacin and neomycin (1999), J. Antibiot., 52, 889-894.
[Wright 1997] Wright, G.D.; Ladak, P. Overexpression and characterization of the chromosomal aminoglycoside 6'-N-acetyltransferase from Enterococcus faecium (1997), Antimicrob. Agents Chemother., 41, 956-960.
[Panaite 1998] Panaite, D.M.; Tolmasky, M.E. Characterization of mutants of the 6'-N-acetyltransferase encoded by the multiresistance transposon Tn1331: effect of Phe171-to-Leu171 and Tyr80-to-Cys80 substitutions (1998), Plasmid, 39, 123-133.
[Magnet 2001] Magnet, S.; Lambert, T.; Courvalin, P.; Blanchard, J.S. Kinetic and mutagenic characterization of the chromosomally encoded Salmonella enterica AAC(6')-Iy aminoglycoside N-acetyltransferase (2001), Biochemistry, 40, 3700-3709.
[Magnet 2003] Magnet, S.; Smith, T.A.; Zheng, R.; Nordmann, P.; Blanchard, J.S. Aminoglycoside resistance resulting from tight drug binding to an altered aminoglycoside acetyltransferase (2003), Antimicrob. Agents Chemother., 47, 1577-1583.
[Dery 2003] Dery, K.J.; Soballe, B.; Witherspoon, M.S.; Bui, D.; Koch, R.; Sherratt, D.J.; Tolmasky, M.E. The aminoglycoside 6'-N-acetyltransferase type Ib encoded by Tn1331 is evenly distributed within the cell's cytoplasm (2003), Antimicrob. Agents Chemother., 47, 2897-2902.
[Casin 2003] Casin, I.; Hanau-Bercot, B.; Podglajen, I.; Vahaboglu, H.; Collatz, E. Salmonella enterica serovar typhimurium bla(PER-1)-carrying plasmid pSTI1 encodes an extended-spectrum aminoglycoside 6'-N-acetyltransferase of type Ib (2003), Antimicrob. Agents Chemother., 47, 697-703.
[Pourreza 2005] Pourreza, A.; Witherspoon, M.; Fox, J.; Newmark, J.; Bui, D.; Tolmasky, M.E. Mutagenesis analysis of a conserved region involved in acetyl coenzyme A binding in the aminoglycoside 6'-N-acetyltransferase type Ib encoded by plasmid pJHCMW1 (2005), Antimicrob. Agents Chemother., 49, 2979-2982.
[Draker 2003] Draker, K.A.; Northrop, D.B.; Wright, G.D. Kinetic mechanism of the GCN5-related chromosomal aminoglycoside acetyltransferase AAC(6')-Ii from Enterococcus faecium: evidence of dimer subunit cooperativity (2003), Biochemistry, 42, 6565-6574.
[Draker 2004] Draker, K.A.; Wright, G.D. Molecular mechanism of the enterococcal aminoglycoside 6'-N-acetyltransferase': role of GNAT-conserved residues in the chemistry of antibiotic inactivation (2004), Biochemistry, 43, 446-454.
[Vetting 2004] Vetting, M.W.; Magnet, S.; Nieves, E.; Roderick, S.L.; Blanchard, J.S. A bacterial acetyltransferase capable of regioselective N-acetylation of antibiotics and histones (2004), Chem. Biol., 11, 565-573.
[Li 2003] Li, X.Z.; Zhang, L.; McKay, G.A.; Poole, K. Role of the acetyltransferase AAC(6')-Iz modifying enzyme in aminoglycoside resistance in Stenotrophomonas maltophilia (2003), J. Antimicrob. Chemother., 51, 803-811.
[Hamano 2004] Hamano, Y.; Hoshino, Y.; Nakamori, S.; Takagi, H. Overexpression and characterization of an aminoglycoside 6'-N-acetyltransferase with broad specificity from an epsilon-poly-L-lysine producer, Streptomyces albulus IFO14147 (2004), J. Biochem., 136, 517-524.
[Boehr 2003] Boehr, D.D.; Jenkins, S.I.; Wright, G.D. The molecular basis of the expansive substrate specificity of the antibiotic resistance enzyme aminoglycoside acetyltransferase-6'-aminoglycoside phosphotransferase-2". The role of Asp-99 as an active site base important for acetyl transfer (2003), J. Biol. Chem., 278, 12873-12880.
[Burk 2005] Burk, D.L.; Xiong, B.; Breitbach, C.; Berghuis, A.M. Structures of aminoglycoside acetyltransferase AAC(6)-Ii in a novel crystal form: structural and normal-mode analyses (2005), Acta Crystallogr. Sect. D, D61, 1273-1279.
[Kim 2006] Kim, C.; Hesek, D.; Zajicek, J.; Vakulenko, S.B.; Mobashery, S. Characterization of the bifunctional aminoglycoside-modifying enzyme ANT(3)-Ii/AAC(6)-IId from Serratia marcescens (2006), Biochemistry, 45, 8368-8377.
[Kim 2007] Kim, C.; Villegas-Estrada, A.; Hesek, D.; Mobashery, S. Mechanistic characterization of the bifunctional aminoglycoside-modifying enzyme AAC(3)-Ib/AAC(6)-Ib from Pseudomonas aeruginosa (2007), Biochemistry, 46, 5270-5282.
[Yan 2007] Yan, X.; Gao, F.; Yotphan, S.; Bakirtzian, P.; Auclair, K. The use of aminoglycoside derivatives to study the mechanism of aminoglycoside 6-N-acetyltransferase and the role of 6-NH2 in antibacterial activity (2007), Bioorg. Med. Chem., 15, 2944-2951.
[Magalhaes 2008] Magalhaes, M.L.; Vetting, M.W.; Gao, F.; Freiburger, L.; Auclair, K.; Blanchard, J.S. Kinetic and structural analysis of bisubstrate inhibition of the Salmonella enterica aminoglycoside 6-N-acetyltransferase (2008), Biochemistry, 47, 579-584.
[Kitao 2009] Kitao, T.; Miyoshi-Akiyama, T.; Kirikae, T. AAC(6)-Iaf, a novel aminoglycoside 6-N-acetyltransferase from multidrug-resistant Pseudomonas aeruginosa clinical isolates (2009), Antimicrob. Agents Chemother., 53, 2327-2334.
[Vetting 2008] Vetting, M.W.; Park, C.H.; Hegde, S.S.; Jacoby, G.A.; Hooper, D.C.; Blanchard, J.S. Mechanistic and structural analysis of aminoglycoside N-acetyltransferase AAC(6)-Ib and its bifunctional, fluoroquinolone-active AAC(6)-Ib-cr variant (2008), Biochemistry, 47, 9825-9835.
[Gao 2008] Gao, F.; Yan, X.; Zahr, O.; Larsen, A.; Vong, K.; Auclair, K. Synthesis and use of sulfonamide-, sulfoxide-, or sulfone-containing aminoglycoside-CoA bisubstrates as mechanistic probes for aminoglycoside N-6-acetyltransferase (2008), Bioorg. Med. Chem. Lett., 18, 5518-5522.
[Gao 2009] Gao, F.; Yan, X.; Auclair, K. Synthesis of a phosphonate-linked aminoglycoside-coenzyme a bisubstrate and use in mechanistic studies of an enzyme involved in aminoglycoside resistance (2009), Chemistry, 15, 2064-2070.
[Zaunbrecher 2009] Zaunbrecher, M.A.; Sikes, R.D.; Metchock, B.; Shinnick, T.M.; Posey, J.E. Overexpression of the chromosomally encoded aminoglycoside acetyltransferase eis confers kanamycin resistance in Mycobacterium tuberculosis (2009), Proc. Natl. Acad. Sci. USA, 106, 20004-20009.
[Caldwell 2012] Caldwell, S.J.; Berghuis, A.M. Small-angle X-ray scattering analysis of the bifunctional antibiotic resistance enzyme aminoglycoside (6) acetyltransferase-ie/aminoglycoside (2) phosphotransferase-ia reveals a rigid solution structure (2012), Antimicrob. Agents Chemother., 56, 1899-1906.
[Kim 2011] Kim, Y.T.; Jang, J.H.; Kim, H.C.; Kim, H.; Lee, K.R.; Park, K.S.; Lee, H.J.; Kim, Y.J. Identification of strain harboring both aac(6)-Ib and aac(6)-Ib-cr variant simultaneously in Escherichia coli and Klebsiella pneumoniae (2011), BMB Rep., 44, 262-266.
[Chowdhury 2011] Chowdhury, G.; Pazhani, G.P.; Nair, G.B.; Ghosh, A.; Ramamurthy, T. Transferable plasmid-mediated quinolone resistance in association with extended-spectrum beta-lactamases and fluoroquinolone-acetylating aminoglycoside-6-N-acetyltransferase in clinical isolates of Vibrio fluvialis (2011), Int. J. Antimicrob. Agents, 38, 169-173.
[Smith 2014] Smith, C.; Toth, M.; Bhattacharya, M.; Frase, H.; Vakulenko, S. Structure of the phosphotransferase domain of the bifunctional aminoglycoside-resistance enzyme AAC(6)-Ie-APH(2")-Ia (2014), Acta Crystallogr. Sect. D, 70, 1561-1571.
[Tada 2013] Tada, T.; Miyoshi-Akiyama, T.; Shimada, K.; Shimojima, M.; Kirikae, T. Novel 6'-N-aminoglycoside acetyltransferase AAC(6')-Iaj from a clinical isolate of Pseudomonas aeruginosa (2013), Antimicrob. Agents Chemother., 57, 96-100.
[Lin 2014] Lin, D.L.; Tran, T.; Alam, J.Y.; Herron, S.R.; Ramirez, M.S.; Tolmasky, M.E. Inhibition of aminoglycoside 6-N-acetyltransferase type Ib by zinc: reversal of amikacin resistance in Acinetobacter baumannii and Escherichia coli by a zinc ionophore (2014), Antimicrob. Agents Chemother., 58, 4238-4241.
[Tada 2014] Tada, T.; Miyoshi-Akiyama, T.; Dahal, R.K.; Mishra, S.K.; Shimada, K.; Ohara, H.; Kirikae, T.; Pokhrel, B.M. Identification of a novel 6-N-aminoglycoside acetyltransferase, AAC(6)-Iak, from a multidrug-resistant clinical isolate of Stenotrophomonas maltophilia (2014), Antimicrob. Agents Chemother., 58, 6324-6327.
[Li 2015] Li, Y.; Green, K.D.; Johnson, B.R.; Garneau-Tsodikova, S. Inhibition of aminoglycoside acetyltransferase resistance enzymes by metal salts (2015), Antimicrob. Agents Chemother., 59, 4148-4156.
[Chiem 2015] Chiem, K.; Fuentes, B.A.; Lin, D.L.; Tran, T.; Jackson, A.; Ramirez, M.S.; Tolmasky, M.E. Inhibition of aminoglycoside 6-N-acetyltransferase type Ib-mediated amikacin resistance in Klebsiella pneumoniae by zinc and copper pyrithione (2015), Antimicrob. Agents Chemother., 59, 5851-5853.
[Green 2013] Green, K.; Garneau-Tsodikova, S. Domain dissection and characterization of the aminoglycoside resistance enzyme ANT(3'')-Ii/AAC(6')-IId from Serratia marcescens (2013), Biochimie, 95, 1319-1325.
[Jin 2015] Jin, W.; Wachino, J.; Kimura, K.; Yamada, K.; Arakawa, Y. New plasmid-mediated aminoglycoside 6-N-acetyltransferase, AAC(6')-Ian, and ESBL, TLA-3, from a Serratia marcescens clinical isolate (2015), J. Antimicrob. Chemother., 70, 1331-1337.
[Stogios 2017] Stogios, P.; Kuhn, M.; Evdokimova, E.; Law, M.; Courvalin, P.; Savchenko, A. Structural and biochemical characterization of Acinetobacter spp. aminoglycoside acetyltransferases highlights functional and evolutionary variation among antibiotic resistance enzymes (2017), ACS Infect. Dis., 3, 132-143 .
[Xu 2017] Xu, Z.; Stogios, P.J.; Quaile, A.T.; Forsberg, K.J.; Patel, S.; Skarina, T.; Houliston, S.; Arrowsmith, C.; Dantas, G.; Savchenko, A. Structural and functional survey of environmental aminoglycoside acetyltransferases reveals functionality of resistance enzymes (2017), ACS Infect. Dis., 3, 653-665 .
[Chiem 2018] Chiem, K.; Hue, F.; Magallon, J.; Tolmasky, M. Inhibition of aminoglycoside 6'-N-acetyltransferase type Ib-mediated amikacin resistance by zinc complexed with clioquinol, an ionophore active against tumors and neurodegenerative diseases (2018), Int. J. Antimicrob. Agents, 51, 271-273 .
[Tran 2018] Tran, T.; Chiem, K.; Jani, S.; Arivett, B.; Lin, D.; Lad, R.; Jimenez, V.; Farone, M.; Debevec, G.; Santos, R.; Giulianotti, M.; Pinilla, C.; Tolmasky, M. Identification of a small molecule inhibitor of the aminoglycoside 6-N-acetyltransferase type Ib [AAC(6)-Ib] using mixture-based combinatorial libraries (2018), Int. J. Antimicrob. Agents, 51, 752-761 .
[Chiem 2016] Chiem, K.; Jani, S.; Fuentes, B.; Lin, D.; Rasche, M.; Tolmasky, M. Identification of an inhibitor of the aminoglycoside 6'-N-acetyltransferase type Ib [AAC(6')-Ib] by glide molecular docking (2016), MedChemComm, 7, 184-189 .
[Smith 2017] Smith, C.; Bhattacharya, M.; Toth, M.; Stewart, N.; Vakulenko, S. Aminoglycoside resistance profile and structural architecture of the aminoglycoside acetyltransferase AAC(6')-Im (2017), Microb. Cell, 4, 402-410 .
[Tada 2016] Tada, T.; Miyoshi-Akiyama, T.; Shimada, K.; Dahal, R.; Mishra, S.; Ohara, H.; Kirikae, T.; Pokhrel, B. A novel 6'-N-aminoglycoside acetyltransferase, AAC(6)-Ial, from a clinical isolate of Serratia marcescens (2016), Microb. Drug Resist., 22, 103-108 .
[Tabatabaei 2017] Tabatabaei, I.; Ruf, S.; Bock, R. A bifunctional aminoglycoside acetyltransferase/phosphotransferase conferring tobramycin resistance provides an efficient selectable marker for plastid transformation (2017), Plant Mol. Biol., 93, 269-281 .